Organism: Bacillus subtilis 168
Source: SubtiWiki

Genes in order:
1. epsA (BSU_34370): unknown
2. epsB (BSU_34360): protein tyrosine kinase
3. epsC (BSU_34350): UDP-N-acetylglucosamine 4,6-dehydratase
4. epsD (BSU_34340): UDP-GlcNAc-dependent N-acetyl glucosamine transferase
5. epsE (BSU_34330): glycosyltransferase, inhibitor of motility
6. epsF (BSU_34320): unknown
7. epsG (BSU_34310): unknown
8. epsH (BSU_34300): undecaprenyl (UnDP) priming UDP-N-acetyl-glucosamine transferase
9. epsI (BSU_34290): glycosyltransferase
10. epsJ (BSU_34280): UDP-N-acetyl-glucosamine transferase
11. epsK (BSU_34265): poly-N-acetylglucosamine exporter
12. epsL (BSU_34250): phosphoglycosyl transferase
13. epsM (BSU_34240): UDP-2,4,6-trideoxy-2-acetamido-4-amino glucose acetyltransferase
14. epsN (BSU_34230): UDP-2,6-dideoxy 2-acetamido 4-keto glucose aminotransferase
15. epsO (BSU_34220): unknown

Processive antitermination: EAR riboswitch
Repressed by: abrB
Activated by: remA
Sigma factor: sigA
Anti-activation: sinR
Description: sinR

Operon: epsA to epsO operon
